cilnidipine
Rattus norvegicus, Comparative Toxicogenomics Database, MeSH C065927

Cilnidipine results in decreased expression of mRNA:
- Fgf2, Tgfb1 (PMID 16333380)

Interactions in context:
- cilnidipine inhibits the reaction [Iohexol results in increased expression of BAX protein] (PMID 36207783)
- cilnidipine inhibits the reaction [Iohexol results in decreased expression of BCL2 protein] (PMID 36207783)
- cilnidipine inhibits the reaction [Iohexol results in increased cleavage of CASP3 protein] (PMID 36207783)
- cilnidipine inhibits the reaction [Iohexol results in increased expression of HAVCR1 protein] (PMID 36207783)
- cilnidipine inhibits the reaction [Iohexol results in increased expression of LCN2 protein] (PMID 36207783)
- cilnidipine inhibits the reaction [Iohexol results in increased expression of PPIF protein] (PMID 36207783)

Effects on cell and tissue processes:
- cilnidipine inhibits the reaction [Iohexol results in increased apoptotic process], in Kidney (PMID 36207783)
- Atractyloside inhibits the reaction [cilnidipine inhibits the reaction [[Iohexol affects ATP metabolic process] which results in decreased abundance of Adenosine Triphosphate]], in Kidney (PMID 36207783)
- cilnidipine inhibits the reaction [[Iohexol affects ATP metabolic process] which results in decreased abundance of Adenosine Triphosphate], in Kidney (PMID 36207783)
- Atractyloside inhibits the reaction [cilnidipine inhibits the reaction [[Iohexol affects creatinine metabolic process] which results in increased abundance of Creatinine]], in Serum (PMID 36207783)
- cilnidipine inhibits the reaction [[Iohexol affects creatinine metabolic process] which results in increased abundance of Creatinine], in Serum (PMID 36207783)
- Atractyloside inhibits the reaction [cilnidipine inhibits the reaction [[Iohexol results in increased detection of oxidative stress] which results in increased abundance of Malondialdehyde]], in Serum (PMID 36207783)
- Atractyloside inhibits the reaction [cilnidipine inhibits the reaction [[Iohexol results in increased detection of oxidative stress] which results in increased abundance of Reactive Oxygen Species]], in Kidney, Intracellular Space (PMID 36207783)
- cilnidipine inhibits the reaction [[Iohexol results in increased detection of oxidative stress] which results in increased abundance of Malondialdehyde], in Serum (PMID 36207783)
- cilnidipine inhibits the reaction [[Iohexol results in increased detection of oxidative stress] which results in increased abundance of Reactive Oxygen Species], in Kidney, Intracellular Space (PMID 36207783)
- cilnidipine results in decreased regulation of blood pressure, in Blood Vessels (PMID 10480159)
- Atractyloside inhibits the reaction [cilnidipine inhibits the reaction [Iohexol affects regulation of mitochondrial membrane potential]], in Kidney, Mitochondria (PMID 36207783)
- cilnidipine inhibits the reaction [Iohexol affects regulation of mitochondrial membrane potential], in Kidney, Mitochondria (PMID 36207783)
- Atractyloside inhibits the reaction [cilnidipine inhibits the reaction [Iohexol results in decreased superoxide dismutase activity]], in Serum (PMID 36207783)
- cilnidipine inhibits the reaction [Iohexol results in decreased superoxide dismutase activity], in Serum (PMID 36207783)
